Pathway figure: Comprehensive Insights into Ochratoxin A: Occurrence, Analysis, and Control Strategies
Paper: Comprehensive Insights into Ochratoxin A: Occurrence, Analysis, and Control Strategies. Yamina Ben Miri, et al. Foods. 2024 Apr;13(8). PMC11049263, F2

Caption: Proposed OTA biosynthetic pathway, including intermediate metabolites and catalytic enzymes (redraw after [68])
